Pathway figure: N6-Methyladenosine RNA Methylation Regulator-Related Alternative Splicing (AS) Gene Signature Predicts Non–Small Cell Lung Cancer Prognosis
Paper: N6-Methyladenosine RNA Methylation Regulator-Related Alternative Splicing (AS) Gene Signature Predicts Non–Small Cell Lung Cancer Prognosis. Zhenyu Zhao, et al. Front Mol Biosci. 2021;8:657087. PMC8226009, F4
Possible Homo sapiens genes, matched automatically to the figure's text: NLK, NEK11, CFH, MORF4L2, PTS, POLL, KRAS, CTTN, TH, ERF, CRAT, HMGCL, APP, FYN, PML

Caption: The GO terms and KEGG pathway analyses of genes from m6A-related AS events in NCSLC. The different colors represent the different pathways (A, B) in the regulation network. The GO terms (A) and KEGG pathways enrichment (B) analysis of the m6A-related prognostic AS genes in LUAD. (C, D) The regulation network. The GO terms (C) and KEGG pathways enrichment (D) analysis of the m6A-related prognostic AS genes in LUSC. The KEGG, Kyoto Encyclopedia of Genes and Genomes; GO, Gene Ontology; LUAD, lung adenocarcinoma; LUSC, lung squamous cell carcinoma; AS, alternative splicing.
